Curated chemical-gene interactions, Comparative Toxicogenomics Database
Organism: Homo sapiens

The compound results in increased expression of mRNA:
- DDIT3, ESPL1, GADD45A, JUN, PMAIP1 (PMID 20490654)
- CYP1A1, CYP1B1 (PMID 31004704)
- CYP2B6, NR1I2 (PMID 30394306)

The compound results in decreased expression of mRNA:
- TUBB, TUBB2A, TUBB2B, TUBB3, TUBB4B (PMID 20490654)
- CXCL8 (PMID 31004704)

The compound results in increased activity of protein:
- CASP7, CASP8, CASP9 (PMID 20490654)
- AHR (PMID 28279696)

The compound results in increased expression of protein:
- BCL2L11, PMAIP1 (PMID 20490654)
- AR (PMID 15041469)
- CYP1A1 (PMID 31004704)

The compound results in increased phosphorylation of protein:
- JUN, MAPK10, MAPK8, MAPK9 (PMID 20490654)

The compound results in increased localization of protein:
- DIABLO, ENDOG (PMID 20490654)

The compound results in decreased secretion of protein:
- APP (PMID 16162502)

The compound results in decreased activity of protein:
- CYP1B1 (PMID 15041469)

The compound affects the expression of mRNA:
- NQO1 (PMID 31004704)

The compound binds to protein:
- NR1I2 (PMID 30394306)

Interactions in context:
- the compound inhibits the reaction [Tetrachlorodibenzodioxin results in increased activity of AHR protein] (PMID 28279696)
- 2-methyl-2H-pyrazole-3-carboxylic acid (2-methyl-4-o-tolylazophenyl)amide inhibits the reaction [the compound results in increased activity of AHR protein] (PMID 31004704)
- the compound inhibits the reaction [alanyl-tyrosyl-prolyl-glycyl-lysyl-phenylalanine results in increased phosphorylation of AKT1 protein] (PMID 35288162)
- the compound inhibits the reaction [Benzo(a)pyrene results in decreased expression of AR protein] (PMID 15041469)
- the compound results in increased cleavage of and results in increased localization of BAX protein (PMID 20490654)
- BAX protein results in increased susceptibility to the compound (PMID 20490654)
- BCL2L11 protein results in increased susceptibility to the compound (PMID 20490654)
- the compound promotes the reaction [Benzo(a)pyrene results in increased expression of CYP1A1 mRNA] (PMID 21669939)
- 2-methyl-2H-pyrazole-3-carboxylic acid (2-methyl-4-o-tolylazophenyl)amide inhibits the reaction [the compound results in increased expression of CYP1A1 protein] (PMID 31004704)
- the compound binds to and results in decreased activity of CYP1B1 protein (PMID 19563207)
- the compound inhibits the reaction [Aflatoxin B1 results in increased expression of CYP1B1 protein] (PMID 36442682)
- the compound inhibits the reaction [CYP1B1 protein results in increased hydroxylation of Melatonin] (PMID 15616152)
- the compound inhibits the reaction [CYP1B1 protein results in increased metabolism of 9,10-Dimethyl-1,2-benzanthracene] (PMID 32553695)
- the compound inhibits the reaction [[CYP1B1 protein results in increased metabolism of 9,10-Dimethyl-1,2-benzanthracene] which results in increased expression of TP53 protein modified form] (PMID 32553695)
- the compound inhibits the reaction [Tetrachlorodibenzodioxin results in increased expression of CYP1B1 mRNA] (PMID 16120791)
- the compound inhibits the reaction [Tetrachlorodibenzodioxin results in increased expression of CYP1B1 protein] (PMID 16120791)
- the compound promotes the reaction [Benzo(a)pyrene results in increased expression of CYP1B1 mRNA] (PMID 21669939)
- alpha-naphthoflavone inhibits the reaction [[CYP1B1 protein co-treated with NADP] results in increased metabolism of the compound] (PMID 16120791)
- [CYP1B1 protein co-treated with NADP] results in increased metabolism of the compound (PMID 16120791)
- the compound inhibits the reaction [F2 protein results in increased secretion of Adenosine Triphosphate] (PMID 35288162)
- [RWJ-56110 co-treated with the compound] inhibits the reaction [F2 protein results in increased secretion of Adenosine Triphosphate] (PMID 35288162)
- the compound inhibits the reaction [3,4,3',4'-tetrachlorobiphenyl results in increased expression of H2AX protein] (PMID 31733235)
- the compound inhibits the reaction [3,4,5,3',4'-pentachlorobiphenyl results in increased expression of H2AX protein] (PMID 31733235)
- the compound inhibits the reaction [Aflatoxin B1 results in increased expression of H2AX protein] (PMID 36442682)
- the compound inhibits the reaction [Benzo(a)pyrene results in increased expression of H2AX protein] (PMID 31733235)
- the compound inhibits the reaction [alanyl-tyrosyl-prolyl-glycyl-lysyl-phenylalanine results in increased phosphorylation of MAPK1 protein] (PMID 35288162)
- the compound inhibits the reaction [alanyl-tyrosyl-prolyl-glycyl-lysyl-phenylalanine results in increased phosphorylation of MAPK3 protein] (PMID 35288162)
- the compound inhibits the reaction [alanyl-tyrosyl-prolyl-glycyl-lysyl-phenylalanine results in increased phosphorylation of NCF1 protein] (PMID 35288162)
- PMAIP1 protein results in increased susceptibility to the compound (PMID 20490654)

Effects on cell and tissue processes:
- the compound inhibits the reaction [[alanyl-tyrosyl-prolyl-glycyl-lysyl-phenylalanine affects arachidonic acid metabolic process] which results in increased abundance of 12-Hydroxy-5,8,10,14-eicosatetraenoic Acid], in Blood Platelets (PMID 35288162)
- the compound inhibits the reaction [[alanyl-tyrosyl-prolyl-glycyl-lysyl-phenylalanine affects arachidonic acid metabolic process] which results in increased abundance of Thromboxane B2], in Blood Platelets (PMID 35288162)
- the compound inhibits the reaction [[alanyl-tyrosyl-prolyl-glycyl-lysyl-phenylalanine affects cellular calcium ion homeostasis] which results in increased abundance of Calcium], in Blood Platelets, Intracellular Space (PMID 35288162)
- the compound inhibits the reaction [3,4,3',4'-tetrachlorobiphenyl results in increased micronucleus organization], in Hep G2 Cells (PMID 31733235)
- the compound inhibits the reaction [Aflatoxin B1 results in increased micronucleus organization], in Hepatocytes, Cell Line (PMID 36442682)
- the compound inhibits the reaction [Aflatoxin B1 results in increased micronucleus organization], in Lymphocytes, Cell Line (PMID 36442682)
- the compound inhibits the reaction [CYP1B1 protein promotes the reaction [Aflatoxin B1 results in increased micronucleus organization]], in Hepatocytes, Cell Line (PMID 36442682)
- the compound inhibits the reaction [CYP1B1 protein promotes the reaction [Aflatoxin B1 results in increased micronucleus organization]], in Lymphocytes, Cell Line (PMID 36442682)
- the compound inhibits the reaction [[CYP1B1 protein results in increased susceptibility to Aflatoxin B1] which results in increased micronucleus organization], in Hepatocytes, Cell Line (PMID 36442682)
- the compound inhibits the reaction [[CYP1B1 protein results in increased susceptibility to Aflatoxin B1] which results in increased micronucleus organization], in Lymphocytes, Cell Line (PMID 36442682)
- the compound results in increased negative regulation of cell migration, in MCF-7 Cells (PMID 31004704)
- the compound results in increased negative regulation of cell population proliferation, in MCF-7 Cells (PMID 31004704)
- the compound results in increased negative regulation of G2/M transition of mitotic cell cycle, in MCF-7 Cells (PMID 31004704)
- the compound inhibits the reaction [[alanyl-tyrosyl-prolyl-glycyl-lysyl-phenylalanine results in increased platelet activation] which results in increased secretion of Adenosine Triphosphate], in Blood Platelets (PMID 35288162)
- the compound affects the reaction [PAR-1-activating peptide results in increased platelet aggregation], in Blood Platelets (PMID 35288162)
- [the compound co-treated with RWJ-56110] inhibits the reaction [F2 protein results in increased platelet aggregation], in Blood Platelets (PMID 35288162)
- the compound inhibits the reaction [alanyl-tyrosyl-prolyl-glycyl-lysyl-phenylalanine results in increased platelet aggregation], in Blood Platelets (PMID 35288162)

Compound: 2,4,3',5'-tetramethoxystilbene (MeSH C440850)
